Pathway: L-tryptophan biosynthesis
Organism: Shigella dysenteriae

Class: Amino-acid biosynthesis

Sub-pathway: L-tryptophan from chorismate
Step 1 of 5: Anthranilate synthase component II, gene trpG-TRPD, UniProt P00906, EC 4.1.3.27, 2.4.2.18
  chorismate + L-glutamine = anthranilate + pyruvate + L-glutamate + H(+) [RHEA:21732]
  N-(5-phospho-beta-D-ribosyl)anthranilate + diphosphate = 5-phospho-alpha-D-ribose 1-diphosphate + anthranilate [RHEA:11768]
Step 2 of 5: Anthranilate synthase component II, gene trpG-TRPD, UniProt P00906, EC 4.1.3.27, 2.4.2.18
  chorismate + L-glutamine = anthranilate + pyruvate + L-glutamate + H(+) [RHEA:21732]
  N-(5-phospho-beta-D-ribosyl)anthranilate + diphosphate = 5-phospho-alpha-D-ribose 1-diphosphate + anthranilate [RHEA:11768]
